superpathway of serine and glycine biosynthesis
Organism: Saccharomyces cerevisiae S288C
Type: Gene Ontology causal activity model
Gene products: AGX1, GLY1, SER1, SER2, SER3, SER33, SHM1, SHM2

Activities:
1. L-alanine:glyoxylate transaminase activity, enabled by AGX1 [GO_REF:0000123]
   glyoxylate + L-alanine zwitterion => pyruvate + glycine zwitterion [GO_REF:0000123]
   occurs in: cytosol [GO_REF:0000123]
   part of: serine family amino acid biosynthetic process [GO_REF:0000123]
   provides input for step 8 (SHM1 glycine hydroxymethyltransferase activity) [GO_REF:0000123]; step 7 (SHM2 glycine hydroxymethyltransferase activity) [GO_REF:0000123]
2. phosphoglycerate dehydrogenase activity, enabled by SER3 [GO_REF:0000123]
   NAD(1-) + 3-phosphonato-D-glycerate(3-) => hydron + 3-phosphonatooxypyruvate(3-) + NADH(2-) [GO_REF:0000123]
   occurs in: cytosol [GO_REF:0000123]
   part of: serine family amino acid biosynthetic process [GO_REF:0000123]
   provides input for step 4 (SER1 O-phospho-L-serine:2-oxoglutarate transaminase activity) [GO_REF:0000123]
3. phosphoglycerate dehydrogenase activity, enabled by SER33 [GO_REF:0000123]
   3-phosphonato-D-glycerate(3-) + NAD(1-) => 3-phosphonatooxypyruvate(3-) + NADH(2-) + hydron [GO_REF:0000123]
   occurs in: cytosol [GO_REF:0000123]
   part of: serine family amino acid biosynthetic process [GO_REF:0000123]
   provides input for step 4 (SER1 O-phospho-L-serine:2-oxoglutarate transaminase activity) [GO_REF:0000123]
4. O-phospho-L-serine:2-oxoglutarate transaminase activity, enabled by SER1 [GO_REF:0000123]
   3-phosphonatooxypyruvate(3-) + L-glutamate(1-) => 2-oxoglutarate(2-) + O-phosphonato-L-serine(2-) [GO_REF:0000123]
   occurs in: cytosol [GO_REF:0000123]
   part of: serine family amino acid biosynthetic process [GO_REF:0000123]
   provides input for step 5 (SER2 L-phosphoserine phosphatase activity) [GO_REF:0000123]
5. L-phosphoserine phosphatase activity, enabled by SER2 [GO_REF:0000123]
   water + O-phosphonato-L-serine(2-) => L-serine zwitterion + hydrogenphosphate [GO_REF:0000123]
   occurs in: cytosol [GO_REF:0000123]
   part of: serine family amino acid biosynthetic process [GO_REF:0000123]
6. threonine aldolase activity, enabled by GLY1 [GO_REF:0000123]
   L-threonine zwitterion => acetaldehyde + glycine zwitterion [GO_REF:0000123]
   occurs in: cytosol [GO_REF:0000123]
   part of: serine family amino acid biosynthetic process [GO_REF:0000123]
   provides input for step 8 (SHM1 glycine hydroxymethyltransferase activity) [GO_REF:0000123]; step 7 (SHM2 glycine hydroxymethyltransferase activity) [GO_REF:0000123]
7. glycine hydroxymethyltransferase activity, enabled by SHM2 [GO_REF:0000123]
   glycine zwitterion + water + 5,10-methylenetetrahydrofolic acid => tetrahydrofolate + L-serine zwitterion [GO_REF:0000123]
   occurs in: cytosol [GO_REF:0000123]
   part of: serine family amino acid biosynthetic process
8. glycine hydroxymethyltransferase activity, enabled by SHM1 [GO_REF:0000123]
   water + 5,10-methylenetetrahydrofolic acid + glycine zwitterion => L-serine zwitterion + tetrahydrofolate [GO_REF:0000123]
   occurs in: cytosol [GO_REF:0000123]
   part of: serine family amino acid biosynthetic process [GO_REF:0000123]